HTR1E: pathway-derived functional interactions
Reactome functional interaction network. Organism: Homo sapiens.

HTR1E is acted on by [catalysis] GRK1, GRK2, GRK3, GRK4, GRK5, GRK6, GRK7.
HTR1E is functionally linked, without direction, to [same complex, shared input] ARRB1, ARRB2, GNAI1, GNAI2, GNAI3, GNAT3, GNB1, GNG10, GNG12, GNG2, GNG3, GNG4, GNG5, GNG7, GNG8, GNGT1, GNGT2.
HTR1E is inhibited by (-) [inhibition] GPSM1, GPSM3.